# C1b-C1c:*-O1a:C1b+C4a-C1b+C1b; C4a-C1b:*-*:C1b+O4a-C1c+O1a
KEGG reaction class RC00429 (atom-type changes at the reaction centre, the different atoms and the matched atoms)

[Substrate-product pairs]
* Glycerol / 3-Hydroxypropanal
* 2,5-Dioxopentanoate / 2-Dehydro-3-deoxy-L-arabinonate
* 2,5-Dioxopentanoate / 2-Dehydro-3-deoxy-D-xylonate
* (2S)-2,3-Dihydroxypropane-1-sulfonate / 3-Oxopropane-1-sulfonate

[Reactions]
* Glycerol <=> 3-Hydroxypropanal + H2O (R01047)
* 2-Dehydro-3-deoxy-L-arabinonate <=> 2,5-Dioxopentanoate + H2O (R02278)
* 2-Dehydro-3-deoxy-D-xylonate <=> 2,5-Dioxopentanoate + H2O (R09186)
* (2S)-2,3-Dihydroxypropane-1-sulfonate <=> 3-Oxopropane-1-sulfonate + H2O (R12762)

[Pathways]
* Pentose and glucuronate interconversions (rn00040)
* Ascorbate and aldarate metabolism (rn00053)
* Glycerolipid metabolism (rn00561)
* Sulfoquinovose metabolism (rn00566)
* Metabolic pathways (rn01100)

[Orthologs]
* glycerol dehydratase large subunit [EC:4.2.1.30] (K06120)
* glycerol dehydratase medium subunit [EC:4.2.1.30] (K06121)
* glycerol dehydratase small subunit [EC:4.2.1.30] (K06122)
* 2-keto-3-deoxy-L-arabinonate dehydratase [EC:4.2.1.43] (K13876)
* 2-dehydro-3-deoxy-D-arabinonate dehydratase [EC:4.2.1.141] (K14259)
* (2S)-3-sulfopropanediol dehydratase [EC:4.2.1.177] (K25255)
* (2S)-3-sulfopropanediol dehydratase activating enzyme (K25263)
